# CelQ regulon

Organism: Streptococcus equi subsp. zooepidemicus MGCS10565
Source: RegPrecise 3
Regulator type: Transcription factor
Regulation mode: repressor
Size: 6 genes in 2 operons
Method: comparative genomics reconstruction; positions are relative to the first gene's start codon

Regulated operons:
- celQ. Sites: TTTATTTTAAAAATATTAACAAA at -164 (score 5.9); TTTGTTTACTTTTTATAAACAAA at -118 (score 6.6). Genes: celQ (Sez_1431): Predicted cellobiose utilization transcriptional regulator, ROK family.
- Sez_1430-celD2-celA2-celB2-celC2. Sites: TTTGTTTATAAAAAGTAAACAAA at -84 (score 6.6); TTTGTTAATATTTTTAAAATAAA at -38 (score 5.9). Genes: Sez_1430: Conserved hypothetical protein; celD2 (Sez_1429): Cellobiose-specific PTS system, EIIB component (EC 2.7.1.69); celA2 (Sez_1428): Cellobiose-specific PTS system, EIIA component (EC 2.7.1.69); celB2 (Sez_1427): Cellobiose-specific PTS system, EIIC component (EC 2.7.1.69); celC2 (Sez_1426): Cellobiose-specific PTS system, EIIC component (EC 2.7.1.69).

Biological process: Cellobiose utilization
Effector: Cellobiose-6-phosphate
Regulator family: ROK
Regulator locus tag: Sez_1431
Regulog: CelQ - Streptococcaceae
